A biosynthetic gene cluster
Organism: Cladonia grayi (NCBI taxon 27339)
Biosynthetic class: PKS
Locus: GU930713.1
Annotation: completeness unknown, quality questionable.

Genes, in cluster order
- PKS16 (ADM79459.1; 2089 aa, - strand): PKS16 protein. predicted role: biosynthetic; domain order SAT - PKS_KS(Iterative-KS) - PKS_AT - PT - ACP - ACP - Thioesterase
- P450 (ADM79460.1; 570 aa, + strand): P450 protein. predicted role: biosynthetic, additional; domains p450
- ADM79461.1 (450 aa, + strand): O-methyltransferase. predicted role: biosynthetic, additional

References: PMID 21289108

This cluster makes grayanic acid (MIBiG BGC0001266).

Compounds
- grayanic acid: C23H26O7, 414.1679 Da; SMILES CCCCCCCC1=C2C(=CC(=C1C(=O)O)O)OC(=O)C3=C(O2)C=C(C=C3C)OC; database ids pubchem:101679241